Carnitine (cpd19003) in ModelSEED biochemistry

formula C7H15NO3, charge 0, mass 161.0; SMILES C[N+](C)(C)CC(O)CC(=O)[O-]; InChIKey PHIQHXFUZVPYII-UHFFFAOYSA-N

Synonyms: 3-Hydroxy-4-trimethylammoniobutanoate; 3-hydroxy-4-(trimethylammonio)butanoate; D,L-carnitine; gamma-Trimethyl-hydroxybutyrobetaine

KEGG C00487; ChEBI 17126

Formed in:
- D-Carnitine <=> Carnitine (rxn30628)
- O2 + 2-Oxoglutarate + gamma-butyrobetaine => CO2 + Succinate + Carnitine (rxn39339)
Consumed in:
- NAD + Carnitine <=> NADH + H+ + 3-Dehydrocarnitine (rxn39337)
- Acetyl-CoA + Carnitine <=> CoA + O-Acetylcarnitine (rxn39338)
- H+ + Carnitine => CO2 + 2-Methylcholine (rxn39340)